cholesterol degradation to androstenedione II (cholesterol dehydrogenase)

Organisms with evidence: Mycobacterium tuberculosis H37Rv, Rhodococcus (subgen. Prescottella) equi, Rhodococcus jostii RHA1, Rhodococcus rhodochrous, Saccharomyces cerevisiae, Homo sapiens, Rhodococcus equi 103S
Source: MetaCyc

Steps:
1. cholesterol + NAD+ <=> cholest-5-en-3-one + NADH + H+ (EC 1.1.1.145; RXN-12693)
   enzyme: cholesterol dehydrogenase [Mycobacterium tuberculosis], encoded by hsdD (Rv1106c); located in cytosol
2. cholest-5-en-3-one => cholest-4-en-3-one (EC 5.3.3.1; RXN-12694)
   enzyme: cholest-5-en-3-one isomerase [Mycobacterium tuberculosis], encoded by hsdD (Rv1106c); located in cytosol
   enzyme: cholestenone isomerase [Rhodococcus equi], encoded by choB (P22637)
3. cholest-4-en-3-one + oxygen + 2 reduced ferredoxin [iron-sulfur] cluster + 2 H+ => (25R)-26-hydroxycholest-4-en-3-one + H2O + 2 oxidized ferredoxin [iron-sulfur] cluster (RXN-17646)
   enzyme: cholest-4-en-3-one C26 monooxygenase [(25R)-3-oxocholest-4-en-26-oate forming] [Mycobacterium tuberculosis], encoded by cyp142 (Rv3518c); located in inner membrane (sensu Actinobacteria), cell wall (sensu Actinobacteria)
4. (25R)-26-hydroxycholest-4-en-3-one + 2 reduced ferredoxin [iron-sulfur] cluster + 2 H+ + oxygen => (25R)-26-oxocholest-4-en-3-one + 2 oxidized ferredoxin [iron-sulfur] cluster + 2 H2O (RXN-17647)
   enzyme: cholest-4-en-3-one C26 monooxygenase [(25R)-3-oxocholest-4-en-26-oate forming] [Mycobacterium tuberculosis], encoded by cyp142 (Rv3518c); located in inner membrane (sensu Actinobacteria), cell wall (sensu Actinobacteria)
5. (25R)-26-oxocholest-4-en-3-one + 2 reduced ferredoxin [iron-sulfur] cluster + oxygen + H+ => (25R)-3-oxocholest-4-en-26-oate + 2 oxidized ferredoxin [iron-sulfur] cluster + H2O (RXN-17648)
   enzyme: cholest-4-en-3-one C26 monooxygenase [(25R)-3-oxocholest-4-en-26-oate forming] [Mycobacterium tuberculosis], encoded by cyp142 (Rv3518c); located in inner membrane (sensu Actinobacteria), cell wall (sensu Actinobacteria)
6. (25R)-3-oxocholest-4-en-26-oate + ATP + coenzyme A => (25R)-3-oxocholest-4-en-26-oyl-CoA + AMP + diphosphate (EC 6.2.1.42; RXN-17650)
   enzyme: (25R)-3-oxocholest-4-en-26-oate--CoA ligase [Mycobacterium tuberculosis], encoded by fadD19 (Rv3515c)
7. (25R)-3-oxocholest-4-en-26-oyl-CoA <=> (25S)-3-oxocholest-4-en-26-oyl-CoA (EC 5.1.99.4; RXN-17645)
   enzyme: (25S)-3-oxocholest-4-en-26-oyl-CoA racemase [Mycobacterium tuberculosis], encoded by mcr (Rv1143); located in cytosol
8. cholest-4-en-3-one + oxygen + 2 reduced ferredoxin [iron-sulfur] cluster + 2 H+ => (25S)-26-hydroxycholest-4-en-3-one + H2O + 2 oxidized ferredoxin [iron-sulfur] cluster (EC 1.14.13.141; RXN-12848)
   enzyme: cholest-4-en-3-one 26-monooxygenase [Mycobacterium tuberculosis], encoded by cyp125 (Rv3545c)
   enzyme: cholest-4-en-3-one 26-monooxygenase [Rhodococcus jostii], encoded by cyp125 (RHA1_ro04679)
   follows step 2
9. (25S)-26-hydroxycholest-4-en-3-one + 2 reduced ferredoxin [iron-sulfur] cluster + 2 H+ + oxygen => (25S)-26-oxocholest-4-en-3-one + 2 oxidized ferredoxin [iron-sulfur] cluster + 2 H2O (EC 1.1.1; RXN-12850)
   enzyme: cholest-4-en-3-one 26-monooxygenase [Mycobacterium tuberculosis], encoded by cyp125 (Rv3545c)
   enzyme: cholest-4-en-3-one 26-monooxygenase [Rhodococcus jostii], encoded by cyp125 (RHA1_ro04679)
10. (25S)-26-oxocholest-4-en-3-one + 2 reduced ferredoxin [iron-sulfur] cluster + oxygen + H+ => (25S)-3-oxocholest-4-en-26-oate + 2 oxidized ferredoxin [iron-sulfur] cluster + H2O (EC 1.2.1; RXN-12849)
   enzyme: cholest-4-en-3-one 26-monooxygenase [Mycobacterium tuberculosis], encoded by cyp125 (Rv3545c)
   enzyme: cholest-4-en-3-one 26-monooxygenase [Rhodococcus jostii], encoded by cyp125 (RHA1_ro04679)
11. (25S)-3-oxocholest-4-en-26-oate + ATP + coenzyme A => (25S)-3-oxocholest-4-en-26-oyl-CoA + AMP + diphosphate (EC 6.2.1.42; RXN-12702)
   enzyme: 3-oxocholest-4-en-26-oate–CoA ligase [Rhodococcus rhodochrous], encoded by fadD19 (E3UUE6)
   enzyme: (25S)-3-oxocholest-4-en-26-oate--CoA ligase [Mycobacterium tuberculosis], encoded by fadD19 (Rv3515c)
   enzyme: acyl-CoA synthetase [Saccharomyces cerevisiae], encoded by FAA2 (YER015W); located in peroxisomal membrane
12. (25S)-3-oxocholest-4-en-26-oyl-CoA + an oxidized unknown electron carrier => 3-oxocholest-4,24-dien-26-oyl-CoA + a reduced unknown electron carrier (EC 1.3.99.-; RXN-12703)
   enzyme: 3-oxocholest-4-en-26-oyl-CoA dehydrogenase [Mycobacterium tuberculosis], encoded by ChsE5 (Rv3505) + ChsE4 (Rv3504); cofactors: FAD
   follows step 7
13. 3-oxocholest-4,24-dien-26-oyl-CoA + H2O => 24-hydroxy-3-oxocholest-4-en-26-oyl-CoA (EC 4.2.1.-; RXN-12704)
   enzyme: 3-oxocholest-4,24-dien-26-oyl-CoA hydratase [Mycobacterium tuberculosis], encoded by echA19 (Rv3516)
14. 24-hydroxy-3-oxocholest-4-en-26-oyl-CoA + NAD+ => 3,24-dioxocholest-4-en-26-oyl-CoA + NADH + H+ (EC 1.1.1.35; RXN-12705)
   no enzyme is linked to this step in the database
15. 3,24-dioxocholest-4-en-26-oyl-CoA + coenzyme A => 3-oxochol-4-en-24-oyl-CoA + propanoyl-CoA (EC 2.3.1.176; RXN-12706)
   enzyme: 3,24-dioxocholest-4-en-27-oyl-CoA:coenzyme A propanoyl-transferase [Mycobacterium tuberculosis], encoded by fadA5 (Rv3546)
16. 3-oxochol-4-en-24-oyl-CoA + an oxidized unknown electron carrier => 3-oxochol-4,22-dien-24-oyl-CoA + a reduced unknown electron carrier (EC 1.3.99.-; RXN-12707)
   enzyme: 3-oxochol-4-en-24-oyl-CoA dehydrogenase [Mycobacterium tuberculosis], encoded by ChsE3 (Rv3573c); cofactors: FAD
17. 3-oxochol-4,22-dien-24-oyl-CoA + H2O => 22-hydroxy-3-oxochol-4-en-24-oyl-CoA (EC 4.2.1.-; RXN-12708)
   enzyme: 3-oxochol-4,22-dien-24-oyl-CoA hydratase, gene not recorded
18. 22-hydroxy-3-oxochol-4-en-24-oyl-CoA + NAD+ => 3,22-dioxochol-4-en-24-oyl-CoA + NADH + H+ (EC 1.1.1.-; RXN-12709)
   no enzyme is linked to this step in the database
19. 3,22-dioxochol-4-en-24-oyl-CoA + coenzyme A => 3-oxo-4-pregnene-20-carboxyl-CoA + acetyl-CoA (EC 2.3.1.16; RXN-12710)
   enzyme: 3-ketoacyl-CoA thiolase, peroxisomal [Homo sapiens], encoded by ACAA1 (P09110); located in peroxisome
   enzyme: 3,22-dioxochol-4-en-24-oyl-CoA:coenzyme A acetyl-transferase [Mycobacterium tuberculosis], encoded by fadA5 (Rv3546); inhibited by coenzyme A (competitive)
   enzyme: 3-oxoacyl CoA thiolase [Saccharomyces cerevisiae], encoded by POT1 (YIL160C)
20. 3-oxo-4-pregnene-20-carboxyl-CoA + an oxidized unknown electron carrier => 3-oxo-4,17-pregnadiene-20-carboxyl-CoA + a reduced unknown electron carrier (EC 1.3.99.-; RXN-12743)
   enzyme: 3-oxo-23,24-bisnorchol-4-en-22-oyl-CoA dehydrogenase [Rhodococcus equi], encoded by chsE2 (E4WCW6) + chsE1 (E4WCW5)
   enzyme: 3-oxo-23,24-bisnorchol-4-en-22-oyl-CoA dehydrogenase [Mycobacterium tuberculosis], encoded by chsE2 (Rv3543c) + chsE1 (Rv3544c)
21. 3-oxo-4,17-pregnadiene-20-carboxyl-CoA + H2O => 17-hydroxy-3-oxo-4-pregnane-20-carboxyl-CoA (EC 4.2.1.-; RXN-12744)
   enzyme: 3-oxo-23,24-bisnorchol-4,17(20)-dien-22-oyl-CoA hydratase [Rhodococcus equi], encoded by chsH2 (E4WCW8) + chsH1 (E4WCW7)
   enzyme: 3-oxo-23,24-bisnorchol-4,17(20)-dien-22-oyl-CoA hydratase [Mycobacterium tuberculosis], encoded by chsH2 (Rv3542c) + chsH1 (Rv3541c)
22. 17-hydroxy-3-oxo-4-pregnane-20-carboxyl-CoA => androst-4-ene-3,17-dione + propanoyl-CoA (EC 2.3.1.-; RXN-12745)
   enzyme: 3-oxo-23,24-bisnorchol-4-en-17-ol-22-oyl-CoA lyase [Rhodococcus equi], encoded by ltp2 (E4WCW9)
   enzyme: 3-oxo-23,24-bisnorchol-4-en-17-ol-22-oyl-CoA lyase [Mycobacterium tuberculosis], encoded by ltp2 (Rv3540c)

Genes (19): hsdD, choB, cyp142, fadD19, mcr, cyp125, FAA2, ChsE5, ChsE4, echA19, fadA5, ChsE3, ACAA1, POT1, chsE2, chsE1, chsH2, chsH1, ltp2

Identifier: PWY-6946
Pathway class: Cholesterol Degradation
Part of: superpathway of cholesterol degradation II (cholesterol dehydrogenase)
Linked pathways: androst-4-ene-3,17-dione -> androstenedione degradation I (aerobic)
Expected taxonomic range: Bacteria
Key reactions: cholesterol dehydrogenase
